Recon3D: Bile acid synthesis (part 1 of 2)
Organism: Homo sapiens
232 reactions and 58 genes.

1. Cholesterol 25-Hydroxylase (CH25H)
   Oxygen + H+ + NADPH + Cholesterol -> H2O + NADP+ + 25-Hydroxycholesterol  (endoplasmic reticulum)
   Genes: CH25H

2. Oxysterol 7Alpha-Hydroxylase (P4507B11r), EC 1.14.13.100
   Oxygen + H+ + NADPH + 25-Hydroxycholesterol -> H2O + NADP+ + 7Alpha,25-Dihydroxycholesterol  (endoplasmic reticulum)
   Genes: CYP7B1
   Note: NJ - added, substrates by analogy to other xol hydroxylase reactions (NADH in general can be used in place of NADPH)

3. HMR_1778, EC 1.14.13.15
   H+ + NADH + 7Alpha,25-Dihydroxycholest-4-En-3-One <-> NAD+ + 7Alpha,25-Dihydroxycholesterol  (endoplasmic reticulum)

4. Cholest-5-Ene-3Beta, 7Alpha-Diol:NAD+ 3-Oxidoreductase Bile Acid Biosynthesis (r0672), EC 1.1.1.181
   NADP+ + 25-Hydroxycholesterol <-> H+ + NADPH + 7Alpha-Hydroxycholest-4-En-3-One  (endoplasmic reticulum)
   Genes: HSD3B7
   Evidence: PMID 12679481

5. Sterol 12-Alpha-Hydroxylase (P4508B11r), EC 1.14.13.95
   Oxygen + H+ + NADPH + 7Alpha-Hydroxycholest-4-En-3-One -> H2O + NADP+ + 7Alpha,12Alpha-Dihydroxycholest-4-En-3-One  (endoplasmic reticulum)
   Genes: CYP8B1
   Note: NJ - added, substrates by analogy to other xol hydroxylase reactions (NADH and NADPH can both be used)

6. Active Transport (r1025)
   H2O [endoplasmic reticulum] + ATP [endoplasmic reticulum] + 7Alpha,12Alpha-Dihydroxycholest-4-En-3-One [endoplasmic reticulum] -> 7Alpha,12Alpha-Dihydroxycholest-4-En-3-One [cytosol] + ADP [endoplasmic reticulum] + H+ [endoplasmic reticulum] + Orthophosphate [endoplasmic reticulum]
   Evidence: PMID 12543708

7. Aldo-Keto Reductase Family 1, Member D1 (Delta 4-3-Ketosteroid-5-Beta-Reductase) (AKR1D2), EC 1.3.99.6
   H+ + NADPH + 7Alpha,12Alpha-Dihydroxycholest-4-En-3-One -> NADP+ + 7Alpha,12Alpha-Dihydroxy-5Beta-Cholestan-3-One  (cytosol)
   Genes: AKR1D1
   Note: refs: uniprot, KEGG DW Russell bile acid synthesis review paper (see human recon journal citations) NJ

8. Aldo-Keto Reductase Family 1, Member C4 (Chlordecone Reductase (AKR1C42), EC 1.1.1.50
   H+ + NADH + 7Alpha,12Alpha-Dihydroxy-5Beta-Cholestan-3-One -> NAD+ + 5Beta-Cholestane-3Alpha,7Alpha,12Alpha-Triol  (cytosol)
   Genes: AKR1C4

9. 5Beta-Cholestane-3Alpha, 7Alpha, 12Alpha-Triol, NADPH:Oxygen Oxidoreductase (26-Hydroxylating) Bile Acid Biosynthesis (r0741), EC 1.14.13.15
   Oxygen + H+ + NADPH + 5Beta-Cholestane-3Alpha,7Alpha,12Alpha-Triol -> H2O + NADP+ + 5Beta-Cholestane-3Alpha,7Alpha,12Alpha,26-Tetrol  (cytosol)
   Genes: CYP27A1
   Evidence: PMID 1591235, 271969, 4026854, 7077149
   Note: IT - HepatoNet mapping of HC01455 to dhochoylcoa was wrong, xoltetrol is correct mapping. Therefore, r0742 is identical to P45027A11m and r0741 is cytosol version of P45027A11m

10. RE2625 (RE2625C), EC 1.14.13.67
   NAD+ + 5Beta-Cholestane-3Alpha,7Alpha,12Alpha,26-Tetrol <-> H+ + NADH + 3Alpha,7Alpha,12Alpha-Trihydroxy-5Beta-Cholestan-27-Al  (cytosol)
   Evidence: PMID 9660774

11. RE2626 (RE2626C)
   H2O + NADP+ + 3Alpha,7Alpha,12Alpha-Trihydroxy-5Beta-Cholestan-27-Al <-> 2 H+ + NADPH + 3Alpha,7Alpha,12Alpha-Trihydroxy-5Beta-Cholestanoate  (cytosol)
   Evidence: PMID 9210654, 9660774

12. Aldehyde Dehydrogenase (NAD+) (RE3346C), EC 1.2.1.3
   2 H+ + NADH + 3Alpha,7Alpha,12Alpha-Trihydroxy-5Beta-Cholestanoate <-> H2O + NAD+ + 3Alpha,7Alpha,12Alpha-Trihydroxy-5Beta-Cholestan-27-Al  (cytosol)
   Genes: ALDH9A1 or ALDH3A1
   Evidence: PMID 1591235

13. RE3252 (RE3252C)
   5Beta-Cholestane-3Alpha,7Alpha,12Alpha,27,27-Pentaol <-> H2O + 3Alpha,7Alpha,12Alpha-Trihydroxy-5Beta-Cholestan-27-Al  (cytosol)
   Evidence: PMID 9210654, 9660774

14. Cholate Coenzyme A Ligase (HMR_1627), EC 6.2.1.7
   ATP + CoA + 3Alpha,7Alpha,12Alpha-Trihydroxy-5Beta-Cholestanoate -> AMP + Diphosphate + (25R)-3Alpha,7Alpha,12Alpha-Trihydroxy-5Beta-Cholestan-26-Oyl Coenzyme A  (cytosol)
   Genes: SLC27A5 or SLC27A2
   Evidence: PMID 10479480, 10749848, 11980911

15. RE3251 (RE3251C)
   Oxygen + H+ + NADPH + 5Beta-Cholestane-3Alpha,7Alpha,12Alpha,26-Tetrol -> H2O + NADP+ + 5Beta-Cholestane-3Alpha,7Alpha,12Alpha,27,27-Pentaol  (cytosol)
   Evidence: PMID 9210654, 9660774

16. 3Alpha, 7Alpha, 12Alpha-Trihydroxy-5Beta-Cholestane:NADP+ Oxidoreductase (B-Specific) (r0750), EC 1.1.1.50
   NADP+ + 5Beta-Cholestane-3Alpha,7Alpha,12Alpha-Triol <-> H+ + NADPH + 7Alpha,12Alpha-Dihydroxy-5Beta-Cholestan-3-One  (cytosol)
   Genes: AKR1C4
   Evidence: PMID 1591235, 3459552

17. Quinine 3-Monooxygenase (RE1806C), EC 1.14.13.67
   Oxygen + H+ + NADPH + 5Beta-Cholestane-3Alpha,7Alpha,12Alpha-Triol -> H2O + NADP+ + 5Beta-Cholestane-3Alpha,7Alpha,12Alpha,25-Tetrol  (cytosol)
   Evidence: PMID 10706592, 11454857, 9931427

18. Quinine 3-Monooxygenase (RE1809C), EC 1.14.13.67
   Oxygen + H+ + NADPH + 5Beta-Cholestane-3Alpha,7Alpha,12Alpha,25-Tetrol -> H2O + NADP+ + 5Beta-Cholestane-3Alpha,7Alpha,12Alpha,23,25-Pentol  (cytosol)
   Evidence: PMID 10706592, 11454857, 9931427

19. Quinine 3-Monooxygenase (RE1811C), EC 1.14.13.67
   Oxygen + H+ + NADPH + 5Beta-Cholestane-3Alpha,7Alpha,12Alpha,25-Tetrol -> H2O + NADP+ + 5Beta-Cholestane-3Alpha,7Alpha,12Alpha,24R,25-Pentol  (cytosol)
   Evidence: PMID 10706592, 11454857, 9931427

20. Quinine 3-Monooxygenase (RE1812C), EC 1.14.13.67
   Oxygen + H+ + NADPH + 5Beta-Cholestane-3Alpha,7Alpha,12Alpha,25-Tetrol -> H2O + NADP+ + 5Beta-Cholestane-3Alpha,7Alpha,12Alpha,25,27-Pentol  (cytosol)
   Evidence: PMID 10706592, 11454857, 9931427

21. Sterol 12-Alpha-Hydroxylase (NADH) (P4508B13r)
   Oxygen + H+ + NADH + 7Alpha-Hydroxycholest-4-En-3-One -> H2O + NAD+ + 7Alpha,12Alpha-Dihydroxycholest-4-En-3-One  (endoplasmic reticulum)
   Genes: CYP8B1
   Note: NJ - added, substrates by analogy to other xol hydroxylase reactions (NADH and NADPH can both be used)

22. Steroid Delta-Isomerase (RE1796R), EC 5.3.3.1
   NAD+ + 20-Hydroxycholesterol <-> H+ + NADH + 7Alpha-Hydroxycholest-4-En-3-One  (endoplasmic reticulum)
   Genes: HSD3B1 or HSD3B2
   Evidence: PMID 10599696, 11067870, 11454857, 1401999

23. RE2814 (RE2814R), EC 3.5.1.14
   NAD+ + 27-Hydroxycholesterol <-> H+ + NADH + 7Alpha-Hydroxycholest-4-En-3-One  (endoplasmic reticulum)

24. 5-Beta-Cholestane-3-Alpha, 7-Alpha, 12-Alpha-Triol 27-Hydroxylase (P45027A11m), EC 1.14.13.15
   Oxygen + H+ + NADPH + 5Beta-Cholestane-3Alpha,7Alpha,12Alpha-Triol -> H2O + NADP+ + 5Beta-Cholestane-3Alpha,7Alpha,12Alpha,26-Tetrol  (mitochondrion)
   Genes: CYP27A1
   Note: from uniprot NJ

25. 5-Beta-Cholestane-3-Alpha, 7-Alpha, 12-Alpha-Triol 27-Hydroxylase (P45027A12m), EC 1.14.13.15
   NADP+ + 5Beta-Cholestane-3Alpha,7Alpha,12Alpha,26-Tetrol -> H+ + NADPH + 3Alpha,7Alpha,12Alpha-Trihydroxy-5Beta-Cholestan-26-Al  (mitochondrion)
   Genes: CYP27A1
   Note: from uniprot Russell - bile acid biosynthesis review paper in human recon citation db NJ

26. 5-Beta-Cholestane-3-Alpha, 7-Alpha, 12-Alpha-Triol 27-Hydroxylase (P45027A13m), EC 1.14.13.15
   Oxygen + NADPH + 3Alpha,7Alpha,12Alpha-Trihydroxy-5Beta-Cholestan-26-Al -> H2O + NADP+ + 3Alpha,7Alpha,12Alpha-Trihydroxy-5Beta-Cholestanoate  (mitochondrion)
   Genes: CYP27A1
   Note: from uniprot NJ

27. RE2626M
   H2O + NADP+ + 3Alpha,7Alpha,12Alpha-Trihydroxy-5Beta-Cholestan-27-Al <-> 2 H+ + NADPH + 3Alpha,7Alpha,12Alpha-Trihydroxy-5Beta-Cholestanoate  (mitochondrion)
   Genes: CYP27A1
   Evidence: PMID 9210654, 9660774

28. Aldehyde Dehydrogenase (NAD+) (RE3346M), EC 1.2.1.3
   2 H+ + NADH + 3Alpha,7Alpha,12Alpha-Trihydroxy-5Beta-Cholestanoate -> H2O + NAD+ + 3Alpha,7Alpha,12Alpha-Trihydroxy-5Beta-Cholestan-27-Al  (mitochondrion)
   Genes: ALDH2 or ALDH1B1 or ALDH7A1
   Evidence: PMID 1591235

29. RE2625M, EC 1.14.13.67
   NAD+ + 5Beta-Cholestane-3Alpha,7Alpha,12Alpha,26-Tetrol <-> H+ + NADH + 3Alpha,7Alpha,12Alpha-Trihydroxy-5Beta-Cholestan-27-Al  (mitochondrion)
   Genes: CYP27A1
   Evidence: PMID 9660774

30. Cholestanetriol 26-Monooxygenase (HMR_1807), EC 1.14.13.15
   H2O + 3Alpha,7Alpha,12Alpha-Trihydroxy-5Beta-Cholestan-27-Al <-> 5Beta-Cholestane-3Alpha,7Alpha,12Alpha,27,27-Pentaol  (mitochondrion)
   Genes: CYP27A1
   Evidence: PMID 9210654, 9660774

31. RE3251 (RE3251M)
   Oxygen + H+ + NADPH + 5Beta-Cholestane-3Alpha,7Alpha,12Alpha,26-Tetrol -> H2O + NADP+ + 5Beta-Cholestane-3Alpha,7Alpha,12Alpha,27,27-Pentaol  (mitochondrion)
   Genes: CYP27A1
   Evidence: PMID 9210654, 9660774

32. 5-Beta-Cytochrome P450, Family 27, Subfamily A, Polypeptide 1 (P45027A14m), EC 1.14.13.15
   Oxygen + H+ + NADPH + 5Beta-Cholestane-3Alpha,7Alpha-Diol -> H2O + NADP+ + 5Beta-Cholestane-3Alpha,7Alpha,26-Triol  (mitochondrion)
   Genes: CYP27A1
   Note: from uniprot NJ

33. 5-Beta-Cytochrome P450, Family 27, Subfamily A, Polypeptide 1 (P45027A15m), EC 1.14.13.15
   Oxygen + H+ + NADPH + 5Beta-Cholestane-3Alpha,7Alpha,26-Triol -> 2 H2O + NADP+ + 3Alpha,7Alpha-Dihydroxy-5Beta-Cholestan-26-Al  (mitochondrion)
   Genes: CYP27A1
   Note: from uniprot NJ

34. Cytochrome P450 27 (P45027A16m), EC 1.14.13.15
   Oxygen + NADPH + 3Alpha,7Alpha-Dihydroxy-5Beta-Cholestan-26-Al -> H2O + NADP+ + 3Alpha,7Alpha-Dihydroxy-5Beta-Cholestanate  (mitochondrion)
   Genes: CYP27A1
   Note: from uniprot NJ

35. RE1807 (RE1807M), EC 1.14.13.67
   H2O + NADP+ + 3Alpha,7Alpha-Dihydroxy-5Beta-Cholestan-26-Al <-> 2 H+ + NADPH + 3Alpha,7Alpha-Dihydroxy-5Beta-Cholestanate  (mitochondrion)
   Genes: CYP27A1
   Evidence: PMID 9660774

36. RE1804M, EC 1.5.3.11
   NAD+ + 5Beta-Cholestane-3Alpha,7Alpha,26-Triol <-> H+ + NADH + 3Alpha,7Alpha-Dihydroxy-5Beta-Cholestan-26-Al  (mitochondrion)
   Genes: CYP27A1
   Evidence: PMID 9660774

37. Cholestanetriol 26-Monooxygenase (HMR_1685), EC 1.14.13.15
   NADP+ + 5Beta-Cholestane-3Alpha,7Alpha,26-Triol -> H+ + NADPH + 3Alpha,7Alpha-Dihydroxy-5Beta-Cholestan-26-Al  (mitochondrion)
   Genes: CYP27A1
   Evidence: PMID 1708392, 9660774

38. Cytochrome P450 27 (P45027A1m), EC 1.14.99.9
   Oxygen + H+ + NADPH + Cholesterol -> H2O + NADP+ + 27-Hydroxycholesterol  (mitochondrion)
   Genes: CYP27A1

39. RE1827 (RE1827M), EC 5.3.3.1
   NADP+ + 27-Hydroxycholesterol <-> H+ + NADPH + 3Beta-Hydroxy-5-Cholestenal  (mitochondrion)
   Genes: CYP27A1
   Evidence: PMID 9660774

40. RE1830 (RE1830M)
   H2O + NADP+ + 3Beta-Hydroxy-5-Cholestenal <-> 2 H+ + NADPH + 3Beta-Hydroxy-5-Cholestene-27-Oate  (mitochondrion)
   Genes: CYP27A1
   Evidence: PMID 9660774

41. RE1828 (RE1828M)
   Oxygen + H+ + NADPH + 3Beta-Hydroxy-5-Cholestene-27-Oate -> H2O + NADP+ + 3Beta,7Alpha-Dihydroxy-5-Cholestenoate  (mitochondrion)
   Genes: CYP27A1
   Evidence: PMID 9660774

42. RE1829 (RE1829M), EC 1.14.13.67
   NADP+ + 3Beta,7Alpha-Dihydroxy-5-Cholestenoate <-> H+ + NADPH + 7Alpha-Hydroxy-3-Oxo-4-Cholestenoic Acid Anion  (mitochondrion)
   Genes: CYP27A1
   Evidence: PMID 9660774

43. RE2814 (RE2814M), EC 3.5.1.14
   NAD+ + 27-Hydroxycholesterol <-> H+ + NADH + 7Alpha-Hydroxycholest-4-En-3-One  (mitochondrion)

44. Steroid Delta-Isomerase (RE1796M), EC 5.3.3.1
   NAD+ + 20-Hydroxycholesterol <-> H+ + NADH + 7Alpha-Hydroxycholest-4-En-3-One  (mitochondrion)
   Genes: HSD3B1 or HSD3B2
   Evidence: PMID 10599696, 11067870, 11454857, 1401999

45. 3Alpha-Hydroxysteroid 3-Dehydrogenase (Si-Specific) (RE1810M), EC 1.1.1.50
   2 NADP+ + 5Beta-Cholestane-3Alpha,7Alpha-Diol <-> 2 H+ + 2 NADPH + 7Alpha-Hydroxycholest-4-En-3-One  (mitochondrion)
   Evidence: PMID 11454857

46. HMR_1798, EC 1.14.13.-
   Oxygen + H+ + NADPH + 27-Hydroxycholesterol -> H2O + NADP+ + 7Alpha,27-Dihydroxycholesterol  (mitochondrion)
   Genes: CYP2E1 or CYP27A1
   Evidence: PMID 11181760, 11067870, 11454857

47. Cholestanetriol 26-Monooxygenase (HMR_1800), EC 1.14.13.15
   Oxygen + NADPH + 7Alpha,27-Dihydroxycholesterol -> H2O + 2 H+ + NADP+ + 3Beta,7Alpha-Dihydroxy-5-Cholestenoate  (mitochondrion)
   Genes: CYP27A1
   Evidence: PMID 9660774

48. Cytochrome P450, Family 46, Subfamily A, Polypeptide 1 (P45046A1r), EC 1.14.13.98
   Oxygen + H+ + NADPH + Cholesterol -> H2O + NADP+ + (24S)-24-Hydroxycholesterol  (endoplasmic reticulum)
   Genes: CYP46A1

49. Oxysterol 7-Alpha-Hydroxylase (P45039A1r), EC 1.14.13.15
   Oxygen + H+ + NADPH + (24S)-24-Hydroxycholesterol -> H2O + NADP+ + (24S)-7Alpha,24-Dihydroxycholesterol  (endoplasmic reticulum)
   Genes: CYP39A1
   Note: NJ - by analogy/similarity to xol hydrolase reactions (NADPH w/ O2 - NADH also noted to be cofactor if needed)

50. Cytochrome P450, Family 7, Subfamily A, Polypeptide 1 (P4507A1r), EC 1.14.13.17
   Oxygen + H+ + NADPH + Cholesterol -> H2O + NADP+ + 20-Hydroxycholesterol  (endoplasmic reticulum)
   Genes: CYP7A1

51. Hydroxy-Delta-5-Steroid Dehydrogenase, 3 Beta- And Steroid Delta-Isomerase 7 (HSD3B7P), EC 1.1.1.181
   NADP+ + 20-Hydroxycholesterol -> H+ + NADPH + 7Alpha-Hydroxycholest-4-En-3-One  (endoplasmic reticulum)
   Genes: HSD3B7

52. Very-Long-Chain-Fatty-Acid Coenzyme A Ligase (VLCS2p), EC 6.2.1.7
   CoA + ATP + 3Alpha,7Alpha-Dihydroxy-5Beta-Cholestanate -> 3Alpha,7Alpha-Dihydroxy-5Beta-Cholestanoyl Coenzyme A + AMP + Diphosphate  (peroxisome)
   Genes: SLC27A2 or SLC27A5
   Evidence: PMID 10479480
   Note: from uniprot  and lit - see human recon lit refs divalent cation requirement - unclear which one, reaction inhibited in the presence of EDTA (may just be MgATP or MgATP) - see Kelley and Vessey Biochimica et Biophysica Acta (1994) 1209: 51-55 temporarily will have H+ balance reaction NJ

53. Alpha-Methylacyl Coenzyme A Racemase (Reductase) (AMACR2p), EC 5.1.99.4
   0.5 Oxygen + 3Alpha,7Alpha-Dihydroxy-5Beta-Cholestanoyl Coenzyme A -> 3Alpha,7Alpha-Dihydroxy-5Beta-Cholest-24-Enoyl Coenzyme A + H2O  (peroxisome)
   Genes: AMACR or AMACR
   Note: should be analogous to AMACRp as per KEGG - in this case: reductase not a racemase NJ

54. Acyl-Coenzyme A Oxidase 2, Branched Chain (ACOX22x), EC 1.3.3.6
   0.5 Oxygen + FADH2 + 3Alpha,7Alpha-Dihydroxy-5Beta-Cholest-24-Enoyl Coenzyme A -> FAD + 3Alpha,7Alpha,24-Trihydroxy-5Beta-Cholestanoyl Coenzyme A  (peroxisome)
   Genes: ACOX2
   Evidence: PMID 11181649
   Note: noted in uniprot to have FAD as cofactor - further reaction specific lit evidence not found to support or contradict, see Baumgart et al PNAS (1996) 93: 13748-13753 analog as per KEGG added NJ

55. Hydroxysteroid (17-Beta) Dehydrogenase 4 (HSD17B42x)
   2 H+ + Oxygen + 3Alpha,7Alpha,24-Trihydroxy-5Beta-Cholestanoyl Coenzyme A + 2 NADPH -> 3Alpha,7Alpha-Dihydroxy-5Beta-Cholest-24-Enoyl Coenzyme A + 3 H2O + 2 NADP+  (peroxisome)
   Genes: HSD17B4
   Note: see Russell bile acid synthesis review paper in human recon citation db adamanski et al Steroids (1997) 62:159 notes cofactor NADP/NADPH use

56. Peroxisomal Thiolase 2 (SCP2x), EC 2.7.7.4
   8 CoA + 7 3Alpha,7Alpha-Dihydroxy-5Beta-Cholest-24-Enoyl Coenzyme A + 2 H2O + 3 CO2 -> 7 Chenodeoxyglycocholoyl Coenzyme A + 8 Propanoyl Coenzyme A  (peroxisome)
   Genes: SCP2
   Evidence: PMID 1703300
   Note: SCP has two transcripts, second isoform specific to peroxisomes, first is specific for cyt and mit need to double check stoichiometry - reaction cofactors (additional coa + release of prop coa) from BM (Roche) Biochemical Pathways version 2 analog added as per KEGG NJ

57. Bile Acid Coenzyme A: Amino Acid N-Acyltransferase (BAAT3x), EC 2.3.1.65
   Glycine + Chenodeoxyglycocholoyl Coenzyme A -> CoA + Glycochenodeoxycholate  (peroxisome)
   Genes: BAAT
   Note: third version analog added as per KEGG NJ

58. Propanoyl Coenzyme A:Acetyl Coenzyme A C-Acyltransferase Bile Acid Biosynthesis (r0698), EC 2.3.1.16
   4 H+ + Chenodeoxycholoyl Coenzyme A + Propanoyl Coenzyme A -> CoA + H2O + 3Alpha,7Alpha-Dihydroxy-5Beta-Cholestanoyl Coenzyme A  (peroxisome)
   Genes: (ACAA2 and HADHB) or (HADHB and ACAA1)
   Evidence: PMID 1121274, 12543708, 3746130, 6378901

59. Propionyl Coenzyme A C2-Trimethyltridecanoyltransferase (RE1836X), EC 2.3.1.154
   CoA + Oxygen + 3Alpha,7Alpha-Dihydroxy-5Beta-Cholestanoyl Coenzyme A -> H2O + Chenodeoxycholoyl Coenzyme A + Propanoyl Coenzyme A  (peroxisome)
   Genes: SCP2
   Evidence: PMID 10706581

60. Bile Acid Coenzyme A: Amino Acid N-Acyltransferase (BAAT4x), EC 2.3.1.65
   Glycine + Chenodeoxycholoyl Coenzyme A -> CoA + Glycochenodeoxycholate  (peroxisome)
   Genes: BAAT
   Note: fourth version analog added in similarity to BAAT1x, BAAT2x NJ

61. Palmitoyl Coenzyme A Hydrolase (RE1835X), EC 3.1.2.2
   H2O + Chenodeoxycholoyl Coenzyme A <-> H+ + CoA + Chenodeoxycholate  (peroxisome)
   Genes: ACOT8 or ACOT4 or BAAT
   Evidence: PMID 10817395, 10944470, 11454857, 11673457
   Note: IT - fixed proton

62. Bile Acid-CoA:Amino Acid N-Acyltransferase (RE1845X), EC 2.3.1.65
   Taurine + Chenodeoxycholoyl Coenzyme A <-> CoA + Taurochenodeoxycholate  (peroxisome)
   Genes: BAAT
   Evidence: PMID 11980911
   Note: IT - removed 1 h[c] from compEHMN reaction as they were not necessary

63. Palmitoyl Coenzyme A Hydrolase (RE2649X), EC 3.1.2.2
   H2O + Propanoyl Coenzyme A <-> H+ + CoA + Propionate  (peroxisome)
   Genes: ACOT8 or ACOT4 or BAAT
   Evidence: PMID 11013297
   Note: IT - fixed proton

64. Alpha-Methylacyl Coenzyme A Racemase (HMR_1703), EC 5.1.99.4
   3Alpha,7Alpha-Dihydroxy-5Beta-Cholestanoyl Coenzyme A <-> 25(S)Dhca Coenzyme A  (peroxisome)
   Genes: AMACR
   Evidence: PMID 7649182, 11060344, 10655068

65. 3Alpha, 7Alpha, 12Alpha-Trihydroxy-5Beta-Cholestanoyl Coenzyme A 24-Hydroxylase (HMR_1704), EC 1.17.99.3
   Oxygen + 25(S)Dhca Coenzyme A -> Hydrogen Peroxide + 3Alpha,7Alpha-Dihydroxy-5Beta-Cholest-24-Enoyl Coenzyme A  (peroxisome)
   Genes: ACOX2
   Evidence: PMID 8943006, 8387517

66. 3Alpha, 7Alpha, 12Alpha-Trihydroxy-5Beta-Cholest-24-Enoyl Coenzyme A Hydratase (HMR_1706), EC 4.2.1.107
   3Alpha,7Alpha-Dihydroxy-5Beta-Cholest-24-Enoyl Coenzyme A + H2O -> 3Alpha,7Alpha,24-Trihydroxy-5Beta-Cholestanoyl Coenzyme A  (peroxisome)
   Genes: HSD17B4
   Evidence: PMID 8902629

67. 3Alpha, 7Alpha, 12Alpha-Trihydroxy-5Beta-Cholest-24-Enoyl Coenzyme A Hydratase (HMR_1708), EC 4.2.1.107
   NAD+ + 3Alpha,7Alpha,24-Trihydroxy-5Beta-Cholestanoyl Coenzyme A -> H+ + NADH + 3Alpha,7Alpha-Dihydroxy-24-Oxo-5Beta-Cholestanoyl Coenzyme A  (peroxisome)
   Genes: HSD17B4
   Evidence: PMID 8902629

68. Propanoyl Coenzyme A C-Acyltransferase (HMR_1710), EC 2.3.1.176, 2.3.1.154
   CoA + 3Alpha,7Alpha-Dihydroxy-24-Oxo-5Beta-Cholestanoyl Coenzyme A -> Chenodeoxycholoyl Coenzyme A + Propanoyl Coenzyme A  (peroxisome)
   Genes: ACAA1 or SCP2 or MYO5B
   Evidence: PMID 1703300, 10706581

69. Very-Long-Chain-Fatty-Acid Coenzyme A Ligase (VLCS2r), EC 6.2.1.7
   ATP + CoA + 3Alpha,7Alpha-Dihydroxy-5Beta-Cholestanate -> 3Alpha,7Alpha-Dihydroxy-5Beta-Cholestanoyl Coenzyme A + AMP + Diphosphate  (endoplasmic reticulum)
   Genes: SLC27A2 or SLC27A5
   Note: from uniprot  and lit - see human recon lit refs divalent cation requirement - unclear which one, reaction inhibited in the presence of EDTA (may just be MgATP or MgATP) - see Kelley and Vessey Biochimica et Biophysica Acta (1994) 1209: 51-55 temporarily will have H+ balance reaction NJ

70. Alpha-Methylacyl Coenzyme A Racemase (Reductase) (AMACR2r), EC 5.1.99.4
   0.5 Oxygen + 3Alpha,7Alpha-Dihydroxy-5Beta-Cholestanoyl Coenzyme A -> H2O + 3Alpha,7Alpha-Dihydroxy-5Beta-Cholest-24-Enoyl Coenzyme A  (endoplasmic reticulum)
   Genes: AMACR or AMACR
   Note: should be analogous to AMACRr as per KEGG - in this case: reductase not a racemase NJ

71. Very-Long-Chain-Fatty-Acid Coenzyme A Ligase (VLCSp), EC 6.2.1.7
   CoA + ATP + 3Alpha,7Alpha,12Alpha-Trihydroxy-5Beta-Cholestanoate -> (25R)-3Alpha,7Alpha,12Alpha-Trihydroxy-5Beta-Cholestan-26-Oyl Coenzyme A + AMP + Diphosphate  (peroxisome)
   Genes: SLC27A2
   Note: from uniprot  and lit - see human recon lit refs divalent cation requirement - unclear which one, reaction inhibited in the presence of EDTA (may just be MgATP or MgATP) - see Kelley and Vessey Biochimica et Biophysica Acta (1994) 1209: 51-55 temporarily will have H+ balance reaction NJ

72. Alpha-Methylacyl Coenzyme A Racemase (AMACRp), EC 5.1.99.4
   (25R)-3Alpha,7Alpha,12Alpha-Trihydroxy-5Beta-Cholestan-26-Oyl Coenzyme A -> (25S)-3Alpha,7Alpha,12Alpha-Trihydroxy-5Beta-Cholestan-26-Oyl Coenzyme A  (peroxisome)
   Genes: AMACR or AMACR
   Note: see Russell bile acid biosynthesis review uniprot NJ

73. Acyl-Coenzyme A Oxidase 2, Branched Chain (ACOX2x), EC 1.3.3.6
   Oxygen + FADH2 + (25S)-3Alpha,7Alpha,12Alpha-Trihydroxy-5Beta-Cholestan-26-Oyl Coenzyme A -> FAD + 2 H2O + 3Alpha,7Alpha,12Alpha-Trihydroxy-5Beta-Cholest-24-Enoyl Coenzyme A  (peroxisome)
   Genes: ACOX2
   Note: noted in uniprot to have FAD as cofactor - further reaction specific lit evidence not found to support or contradict, see Baumgart et al PNAS (1996) 93: 13748-13753 NJ

74. Hydroxysteroid (17-Beta) Dehydrogenase 4 (HSD17B4x), EC 3.10.1.1
   H+ + Oxygen + 3Alpha,7Alpha,12Alpha-Trihydroxy-5Beta-Cholest-24-Enoyl Coenzyme A + NADPH -> H2O + NADP+ + 3A,7A,12A-Trihydroxy-5B-24-Oxocholestanoyl Coenzyme A  (peroxisome)
   Genes: HSD17B4
   Note: see Russell bile acid synthesis review paper in human recon citation db adamanski et al Steroids (1997) 62:159 notes cofactor NADP/NADPH use

75. Peroxisomal Thiolase 2 (SCPx), EC 2.3.1.176
   CoA + 3A,7A,12A-Trihydroxy-5B-24-Oxocholestanoyl Coenzyme A -> Choloyl Coenzyme A + Propanoyl Coenzyme A  (peroxisome)
   Genes: SCP2
   Note: SCP has two transcripts, second isoform specific to peroxisomes, first is specific for cyt and mit need to double check stoichiometry - reaction cofactors (additional coa + release of prop coa) from BM (Roche) Biochemical Pathways NJ

76. Bile Acid Coenzyme A: Amino Acid N-Acyltransferase (BAAT1x), EC 2.3.1.65
   Glycine + Choloyl Coenzyme A -> CoA + Glycocholate  (peroxisome)
   Genes: BAAT
   Note: glycine or taurine as substrates, produces glycocholic or taurocholic acids respectively NJ

77. Bile Acid Coenzyme A: Amino Acid N-Acyltransferase (BAAT2x), EC 2.3.1.65
   Choloyl Coenzyme A + Taurine -> CoA + Taurocholic acid  (peroxisome)
   Genes: BAAT
   Note: glycine or taurine as substrates, produces glycocholic or taurocholic acids respectively NJ

78. Palmitoyl Coenzyme A Hydrolase (RE1834X), EC 3.1.2.2
   H2O + Choloyl Coenzyme A <-> H+ + CoA + Cholate  (peroxisome)
   Genes: ACOT8 or ACOT4 or BAAT
   Evidence: PMID 10817395, 10944470, 11454857, 11673457
   Note: IT - fixed proton

79. (24R, 25R)-3Alpha, 7Alpha, 12Alpha, 24-Tetrahydroxy-5Beta-Cholestanoyl- Coenzyme A Hydro-Lyase Bile Acid Biosynthesis (r0744), EC 4.2.1.107
   H2O + 3Alpha,7Alpha,12Alpha-Trihydroxy-5Beta-Cholest-24-Enoyl Coenzyme A -> (24R,25R)-3Alpha,7Alpha,12Alpha,24-Tetrahydroxy-5Beta-Cholestan-26-Oyl Coenzyme A  (peroxisome)
   Genes: HSD17B4
   Evidence: PMID 11330072

80. Hydroxysteroid (17-Beta) Dehydrogenase 4 Bile Acid Biosynthesis (r0743), EC 1.1.1.35
   NAD+ + (24R,25R)-3Alpha,7Alpha,12Alpha,24-Tetrahydroxy-5Beta-Cholestan-26-Oyl Coenzyme A -> H+ + NADH + 3A,7A,12A-Trihydroxy-5B-24-Oxocholestanoyl Coenzyme A  (peroxisome)
   Genes: HSD17B4
   Evidence: PMID 11330072

81. Acyl-Coenzyme A Dehydrogenase Family, Member 9 Bile Acid Biosynthesis (r0706), EC 1.3.3.6
   Oxygen + (25R)-3Alpha,7Alpha,12Alpha-Trihydroxy-5Beta-Cholestan-26-Oyl Coenzyme A -> Hydrogen Peroxide + 3Alpha,7Alpha,12Alpha-Trihydroxy-5Beta-Cholest-24-Enoyl Coenzyme A  (peroxisome)
   Genes: ACAD9
   Evidence: PMID 11356170, 8943006

82. Very-Long-Chain-Fatty-Acid Coenzyme A Ligase (VLCSr), EC 6.2.1.7
   ATP + CoA + 3Alpha,7Alpha,12Alpha-Trihydroxy-5Beta-Cholestanoate -> (25R)-3Alpha,7Alpha,12Alpha-Trihydroxy-5Beta-Cholestan-26-Oyl Coenzyme A + AMP + Diphosphate  (endoplasmic reticulum)
   Genes: SLC27A2
   Note: from uniprot  and lit - see human recon lit refs divalent cation requirement - unclear which one, reaction inhibited in the presence of EDTA (may just be MgATP or MgATP) - see Kelley and Vessey Biochimica et Biophysica Acta (1994) 1209: 51-55 temporarily will have H+ balance reaction NJ

83. Alpha-Methylacyl Coenzyme A Racemase (AMACRr), EC 5.1.99.4
   (25R)-3Alpha,7Alpha,12Alpha-Trihydroxy-5Beta-Cholestan-26-Oyl Coenzyme A -> (25S)-3Alpha,7Alpha,12Alpha-Trihydroxy-5Beta-Cholestan-26-Oyl Coenzyme A  (endoplasmic reticulum)
   Genes: AMACR or AMACR
   Note: see Russell bile acid biosynthesis review uniprot NJ

84. Xanthosine-5-Phosphate:Ammonia Ligase (AMP-Forming) (r0301), EC 6.3.4.1
   Ammonium + ATP + Xanthylic Acid -> 2 H+ + AMP + Diphosphate + Guanosine-5'-Monophosphate  (cytosol)
   Genes: GMPS
   Evidence: PMID 6260205, 6698284, 7559506, 7706277, 8089153

85. Cholate:Coa Ligase (AMP-Forming) Bile Acid Biosynthesis (r0573), EC 6.2.1.7
   ATP + CoA + Cholate -> AMP + Diphosphate + Choloyl Coenzyme A  (endoplasmic reticulum)
   Genes: SLC27A5
   Evidence: PMID 10749848, 10884298, 438652

86. 5Beta-Cholestane-3Alpha, 7Alpha, 12Alpha, 26-Tetraol:NAD+ 26-Oxidoreductase Bile Acid Biosynthesis (r0626), EC 1.1.1.161
   NAD+ + 3Alpha,7Alpha-Dihydroxy-5Beta-Cholest-24-Enoyl Coenzyme A -> NADH + 3Alpha,7Alpha,12Alpha-Trihydroxy-5Beta-Cholestan-26-Al  (cytosol)
   Evidence: PMID 1591235, 6338006

87. 3Alpha, 7Alpha, 12Alpha-Trihydroxy-5Beta-Cholestan-26-Al:NAD+ 26-Oxidoreductase Bile Acid Biosynthesis (r0625), EC 1.2.1.40
   H2O + NAD+ + 3Alpha,7Alpha,12Alpha-Trihydroxy-5Beta-Cholestan-26-Al -> 2 H+ + NADH + 3Alpha,7Alpha,12Alpha-Trihydroxy-5Beta-Cholestanoate  (cytosol)
   Evidence: PMID 1591235, 5723340, 5914340

88. Choloyl Coenzyme A:Glycine N-Choloyltransferase Bile Acid Biosynthesis (r0629), EC 2.3.1.65
   Glycine + Choloyl Coenzyme A <-> CoA + Glycocholate  (cytosol)
   Genes: BAAT
   Evidence: PMID 10884298, 12239217, 12543708, 15026425, 3741411, 6884990

89. Glycocholic acid sulfotransferase (GCASULT), EC 2.8.2.14
   3'-Phosphoadenylyl Sulfate + Glycocholate -> H+ + Adenosine 3,5-Bismonophosphate + Glycocholic acid 3-sulfate  (cytosol)
   Genes: SULT2A1
   Evidence: PMID 16949895, 19131563, 25210150
   Note: Sulfotransferase-2A1 catalyzes the formation of bile acid sulfates (BA-sulfates) for conjugated and unconjugated bile acids. Bile acid sulfation occurs mainly in the liver but is also detected in the small intestine.

90. Choloyl Coenzyme A:Glycine N-Choloyltransferase Bile Acid Biosynthesis (r0630), EC 2.3.1.65
   Taurine + Choloyl Coenzyme A <-> CoA + Taurocholic acid  (cytosol)
   Genes: BAAT
   Evidence: PMID 10884298, 12239217, 12543708, 15026425, 3741411, 6884990

91. Taurocholic acid sulfotransferase (TCASULT), EC 2.8.2.14
   3'-Phosphoadenylyl Sulfate + Taurocholic acid -> H+ + Adenosine 3,5-Bismonophosphate + Taurocholic acid 3-sulfate  (cytosol)
   Genes: SULT2A1
   Evidence: PMID 16949895, 19131563, 25210150
   Note: Sulfotransferase-2A1 catalyzes the formation of bile acid sulfates (BA-sulfates) for conjugated and unconjugated bile acids. Bile acid sulfation occurs mainly in the liver but is also detected in the small intestine.

92. Chenodeoxycholate:Coa Ligase (AMP-Forming) Bile Acid Biosynthesis (r0650), EC 6.2.1.7
   ATP + CoA + Chenodeoxycholate <-> AMP + Diphosphate + Chenodeoxycholoyl Coenzyme A  (endoplasmic reticulum)
   Genes: SLC27A5 or SLC27A2
   Evidence: PMID 10749848, 10884298, 15026425, 438652, 6173037

93. Steroid Delta-Isomerase (RE1796C), EC 5.3.3.1
   NAD+ + 20-Hydroxycholesterol <-> H+ + NADH + 7Alpha-Hydroxycholest-4-En-3-One  (cytosol)
   Evidence: PMID 10599696, 11067870, 11454857, 1401999

94. Aldo-Keto Reductase Family 1, Member D1 (Delta 4-3-Ketosteroid-5-Beta-Reductase) (AKR1D), EC 1.3.99.6
   H+ + NADPH + 7Alpha-Hydroxycholest-4-En-3-One -> NADP+ + 7Alpha-Hydroxy-5Beta-Cholestan-3-One  (cytosol)
   Genes: AKR1D1
   Note: refs: uniprot, KEGG DW Russell bile acid synthesis review paper (see human recon journal citations) NJ

95. Aldo-Keto Reductase Family 1, Member C4 (Chlordecone Reductase (AKR1C41), EC 1.1.1.50
   H+ + NADH + 7Alpha-Hydroxy-5Beta-Cholestan-3-One -> NAD+ + 5Beta-Cholestane-3Alpha,7Alpha-Diol  (cytosol)
   Genes: AKR1C4

96. 3Alpha, 7Alpha-Dihydroxy-5Beta-Cholestane:NADP+ Oxidoreductase (B-Specific) (r0747), EC 1.1.1.50
   NADP+ + 5Beta-Cholestane-3Alpha,7Alpha-Diol <-> H+ + NADPH + 7Alpha-Hydroxy-5Beta-Cholestan-3-One  (cytosol)
   Genes: AKR1C4
   Evidence: PMID 1554355, 1591235, 3459552

97. RE1826 (RE1826C), EC 1.1.1.1
   Oxygen + H+ + NADPH + 5Beta-Cholestane-3Alpha,7Alpha-Diol -> H2O + NADP+ + 5Beta-Cholestane-3Alpha,7Alpha,27-Triol  (cytosol)
   Evidence: PMID 11454857

98. RE1804 (RE1804C), EC 1.5.3.11
   NAD+ + 5Beta-Cholestane-3Alpha,7Alpha,27-Triol <-> H+ + NADH + 3Alpha,7Alpha-Dihydroxy-5Beta-Cholestan-26-Al  (cytosol)
   Evidence: PMID 9660774

99. 3Alpha, 7Alpha-Dihydroxy-5Beta-Cholestan-26-Al:NAD+ Oxidoreductase Bile Acid Biosynthesis (r0688), EC 1.2.1.3
   H2O + NAD+ + 3Alpha,7Alpha-Dihydroxy-5Beta-Cholestan-26-Al <-> 2 H+ + NADH + 3Alpha,7Alpha-Dihydroxy-5Beta-Cholestanate  (cytosol)
   Genes: ALDH3A2 or ALDH2 or ALDH1B1 or ALDH9A1 or ALDH7A1
   Evidence: PMID 11182138, 8155713, 9538213

100. RE1807 (RE1807C), EC 5.3.3.8
   H2O + NADP+ + 3Alpha,7Alpha-Dihydroxy-5Beta-Cholestan-26-Al <-> 2 H+ + NADPH + 3Alpha,7Alpha-Dihydroxy-5Beta-Cholestanate  (cytosol)
   Evidence: PMID 9660774

101. Activation of Bile Acid, 3A, 7A-Dihydroxycoprostanic Acid (DCHOLESTANCOAc)
   ATP + CoA + 3Alpha,7Alpha-Dihydroxy-5Beta-Cholestanate -> AMP + Diphosphate + 3Alpha,7Alpha-Dihydroxy-5Beta-Cholestanoyl Coenzyme A  (cytosol)
   Evidence: PMID 7818501
   Note: Bile acid conjugates are formed by the reaction of bile acid- CoA thioesters with glycine or taurine in a reaction catalysed by a cytoplasmic N-acyltransferase, a well-characterized enzyme specific for bile acids [6,7]. The formation of the bile acid-CoA thioesters is the rate-limiting step in conjugation [8] and occurs in an ATP/Mg2+-dependent reaction.

102. Propionyl Coenzyme A C2-Trimethyltridecanoyltransferase (RE1836C), EC 2.3.1.154
   Oxygen + CoA + 3Alpha,7Alpha-Dihydroxy-5Beta-Cholestanoyl Coenzyme A -> H2O + Propanoyl Coenzyme A + Chenodeoxycholoyl Coenzyme A  (cytosol)
   Evidence: PMID 10706581

103. Chenodeoxycholate:Coa Ligase (AMP-Forming) Bile Acid Biosynthesis (r0651), EC 6.2.1.7
   ATP + CoA + Chenodeoxycholate <-> AMP + Diphosphate + Chenodeoxycholoyl Coenzyme A  (cytosol)
   Genes: SLC27A5
   Evidence: PMID 10749848, 10884298, 15026425, 438652, 6173037

104. Glycine N-Choloyltransferase (r0797), EC 2.3.1.85
   Glycine + Chenodeoxycholoyl Coenzyme A <-> CoA + Glycochenodeoxycholate  (cytosol)
   Genes: BAAT
   Evidence: PMID 12810727, 6884990

105. Glycochenodeoxycholic acid sulfotransferase (GCDCASULT), EC 2.8.2.14
   3'-Phosphoadenylyl Sulfate + Glycochenodeoxycholate -> H+ + Adenosine 3,5-Bismonophosphate + Glycochenodeoxycholic acid 3-sulfate  (cytosol)
   Genes: SULT2A1
   Evidence: PMID 16949895, 19131563, 25210150
   Note: Sulfotransferase-2A1 catalyzes the formation of bile acid sulfates (BA-sulfates) for conjugated and unconjugated bile acids. Bile acid sulfation occurs mainly in the liver but is also detected in the small intestine.

106. Palmitoyl Coenzyme A Hydrolase (RE1835C), EC 3.1.2.2
   H2O + Chenodeoxycholoyl Coenzyme A -> H+ + CoA + Chenodeoxycholate  (cytosol)
   Genes: ACOT6 or ACOT1 or BAAT
   Evidence: PMID 10817395, 10944470, 11454857, 11673457
   Note: IT - fixed proton

107. Formation of 7-Ketolithocholate (7KLITCHOLc)
   Oxygen + H+ + NADPH + Chenodeoxycholate -> 2 H2O + NADP+ + 7-Ketolithocholate  (cytosol)
   Evidence: PMID 11344576, 6631218
   Note: Although cholic acid, chenodeoxycholic acid, and deoxycholic acid are the predominent bile acids in human bile (1), small amounts of other bile acids including ursodeoxycholic acid are frequently detected (2). This bile acid is the 7-beta-epimer of chenodeoxycholic acid (Fig. 1) and under normal conditions represents less than 1% of the total biliary bile acids. This report describes the changes in biliary bile acid composition in seven individuals treated with chenodeoxycholic acid for 4 months. Increased amounts of a new bile acid were detected. This bile acid was identified as ursodeoxychol

108. Formation of Ursodeoxycholate (HC02194c)
   H+ + NADPH + 7-Ketolithocholate -> NADP+ + Ursodeoxycholate  (cytosol)
   Evidence: PMID 11344576, 6631218
   Note: Although cholic acid, chenodeoxycholic acid, and deoxycholic acid are the predominent bile acids in human bile (1), small amounts of other bile acids including ursodeoxycholic acid are frequently detected (2). This bile acid is the 7-beta-epimer of chenodeoxycholic acid (Fig. 1) and under normal conditions represents less than 1% of the total biliary bile acids. This report describes the changes in biliary bile acid composition in seven individuals treated with chenodeoxycholic acid for 4 months. Increased amounts of a new bile acid were detected. This bile acid was identified as ursodeoxychol

109. Formation of Ursodeoxycholyl Coa (URSCHOLCOAc)
   ATP + CoA + Ursodeoxycholate -> AMP + Diphosphate + Ursodeoxycholyl Coenzyme A  (cytosol)
   Evidence: PMID 11344576, 6631218
   Note: Although cholic acid, chenodeoxycholic acid, and deoxycholic acid are the predominent bile acids in human bile (1), small amounts of other bile acids including ursodeoxycholic acid are frequently detected (2). This bile acid is the 7-beta-epimer of chenodeoxycholic acid (Fig. 1) and under normal conditions represents less than 1% of the total biliary bile acids. This report describes the changes in biliary bile acid composition in seven individuals treated with chenodeoxycholic acid for 4 months. Increased amounts of a new bile acid were detected. This bile acid was identified as ursodeoxychol

110. Formation of Tauroursodeoxycholate (HC02195c)
   Taurine + Ursodeoxycholyl Coenzyme A -> H+ + CoA + Tauroursodeoxycholate  (cytosol)
   Genes: BAAT
   Evidence: PMID 11344576, 6631218
   Note: Although cholic acid, chenodeoxycholic acid, and deoxycholic acid are the predominent bile acids in human bile (1), small amounts of other bile acids including ursodeoxycholic acid are frequently detected (2). This bile acid is the 7-beta-epimer of chenodeoxycholic acid (Fig. 1) and under normal conditions represents less than 1% of the total biliary bile acids. This report describes the changes in biliary bile acid composition in seven individuals treated with chenodeoxycholic acid for 4 months. Increased amounts of a new bile acid were detected. This bile acid was identified as ursodeoxychol

111. Transport of Bile Acid, Tauroursodeoxycholate, Active Transport (HC02195te)
   H2O [cytosol] + ATP [cytosol] + Tauroursodeoxycholate [cytosol] -> H+ [cytosol] + ADP [cytosol] + Orthophosphate [cytosol] + Tauroursodeoxycholate [extracellular space]
   Genes: ABCB11 or ABCC3 or ABCC11
   Evidence: PMID 19498215

112. Tauroursodeoxycholic acid sulfotransferase (TUDCASULT), EC 2.8.2.14
   3'-Phosphoadenylyl Sulfate + Tauroursodeoxycholate -> H+ + Adenosine 3,5-Bismonophosphate + Tauroursodeoxycholic acid 3-sulfate  (cytosol)
   Genes: SULT2A1
   Evidence: PMID 16949895, 19131563, 25210150
   Note: Sulfotransferase-2A1 catalyzes the formation of bile acid sulfates (BA-sulfates) for conjugated and unconjugated bile acids. Bile acid sulfation occurs mainly in the liver but is also detected in the small intestine.

113. Formation of Glycoursodeoxycholate (HC02196c)
   Glycine + Ursodeoxycholyl Coenzyme A -> H+ + CoA + Glycoursodeoxycholate  (cytosol)
   Genes: BAAT
   Evidence: PMID 11344576, 6631218
   Note: Although cholic acid, chenodeoxycholic acid, and deoxycholic acid are the predominent bile acids in human bile (1), small amounts of other bile acids including ursodeoxycholic acid are frequently detected (2). This bile acid is the 7-beta-epimer of chenodeoxycholic acid (Fig. 1) and under normal conditions represents less than 1% of the total biliary bile acids. This report describes the changes in biliary bile acid composition in seven individuals treated with chenodeoxycholic acid for 4 months. Increased amounts of a new bile acid were detected. This bile acid was identified as ursodeoxychol

114. Transport of Bile Acid, Glycoursodeoxycholate, Active Transport (HC02196te)
   H2O [cytosol] + ATP [cytosol] + Glycoursodeoxycholate [cytosol] -> H+ [cytosol] + ADP [cytosol] + Orthophosphate [cytosol] + Glycoursodeoxycholate [extracellular space]
   Genes: ABCB11 or ABCC3 or ABCC11
   Evidence: PMID 19498215

115. Glycoursodeoxycholic acid sulfotransferase (GUDCASULT), EC 2.8.2.14
   3'-Phosphoadenylyl Sulfate + Glycoursodeoxycholate -> H+ + Adenosine 3,5-Bismonophosphate + Glycoursodeoxycholic acid 3-sulfate  (cytosol)
   Genes: SULT2A1
   Evidence: PMID 16949895, 19131563, 25210150
   Note: Sulfotransferase-2A1 catalyzes the formation of bile acid sulfates (BA-sulfates) for conjugated and unconjugated bile acids. Bile acid sulfation occurs mainly in the liver but is also detected in the small intestine.

116. Ursodeoxycholic acid sulfotransferase (UDCASULT), EC 2.8.2.14
   3'-Phosphoadenylyl Sulfate + Ursodeoxycholate -> H+ + Adenosine 3,5-Bismonophosphate + Ursodeoxycholic acid 3-sulfate  (cytosol)
   Genes: SULT2A1
   Evidence: PMID 16949895, 19131563, 25210150
   Note: Sulfotransferase-2A1 catalyzes the formation of bile acid sulfates (BA-sulfates) for conjugated and unconjugated bile acids. Bile acid sulfation occurs mainly in the liver but is also detected in the small intestine.